Reaction catalysed:
- (S)-2,3-epoxysqualene = friedelin
Rhea reactions: (S)-2,3-epoxysqualene = friedelin (RHEA:31863)

Swiss-Prot proteins (1 in 1 organisms):
- Kalanchoe daigremontiana (Devil's backbone) (Bryophyllum daigremontianum): E2IUA8

This is EC 5.4.99.50, friedelin synthase.
Class: Isomerases (EC 5.-.-.-) > Intramolecular transferases (EC 5.4.-.-) > Transferring other groups (EC 5.4.99.-)
Comments:
- The enzyme from Kalanchoe daigremontiana also gives traces of other triterpenoids.
